MNXR107556: Nomega,Nomega'-dimethyl-L-arginine dimethylamidohydrolase

Reaction: N(omega),N(omega)-dimethyl-L-arginine + H2O = L-citrulline + dimethylamine
Mass and charge balanced.
Compounds:
- N(omega),N(omega)-dimethyl-L-arginine (MNXM4046; chebi:58326), C8H19N4O2, charge 1, SMILES CN(C)C(=[NH2+])NCCC[C@H]([NH3+])C(=O)[O-]
- H2O (WATER; mnx:WATER), H2O, charge 0, SMILES [H]O[H]
- L-citrulline (MNXM732471; chebi:57743), C6H13N3O3, charge 0, SMILES NC(=O)NCCC[C@H]([NH3+])C(=O)[O-]
- dimethylamine (MNXM796; chebi:58040), C2H8N, charge 1, SMILES C[NH2+]C
EC numbers: 3.5.3.18 (dimethylargininase)

The same reaction in each source database:
- KEGG R02513 (Nomega,Nomega'-dimethyl-L-arginine dimethylamidohydrolase): NG,NG-Dimethyl-L-arginine + H2O <=> Dimethylamine + L-Citrulline
- MetaCyc DIMETHYLARGININASE-RXN: H2O + Nomega,Nomega-dimethyl-L-arginine => dimethylamine + L-citrulline
- Rhea 17305: N(omega),N(omega)-dimethyl-L-arginine + H2O = dimethylamine + L-citrulline
- SABIO-RK 2438: H2O + NG,NG-Dimethyl-L-arginine = L-Citrulline + Dimethylamine
- ModelSEED rxn01819 (Nomega,Nomega'-dimethyl-L-arginine dimethylamidohydrolase; NG,NG-Dimethyl-L-arginine dimethylamidohydrolase; NG,NG-dimethyl-L-arginine dimethylamidohydrolase; NG,NG-dimethylarginine dimethylaminohydrolase; Nomega,Nomega'-methyl-L-arginine dimethylamidohydrolase (incorrect); R02513; dimethylargininase; dimethylarginine dimethylaminohydrolase; omega,omega'-di-N-methyl-L-arginine dimethylamidohydrolase): H2O + NG,NG-Dimethyl-L-arginine = Citrulline + (CH3)2NH
